Synthesis, release, and activation of TGFB signaling via the canonical pathway
Therapeutic Targets for the Treatment of Cardiac Fibrosis and Cancer: Focusing on TGF-β Signaling. Warisara Parichatikanond, et al. Front Cardiovasc Med. 2020;7:34. PMC7075814, F3

Synthesis, release, and activation of TGF-β signaling via the canonical pathway. ALK5, activin receptor-like kinase 5; ECM, extracellular matrix; EMT, epithelial-to-mesenchymal transition; EndMT, endothelial-to-mesenchymal transition; TβRI, TGF-β receptor type I; TβRII, TGF-β receptor type II.

Text mining of the figure suggests these Homo sapiens genes: SMAD3, SMAD7, SMAD4, TEC
Text mining of the figure suggests these Mus musculus genes: Smad3, Smad7, Smad4, Tec
